RTN4RL1
Organism: Homo sapiens
Protein name: Reticulon-4 receptor-like 1

Ligands in cell-cell communication lists:
OMG (Oligodendrocyte-myelin glycoprotein): listed by CellTalkDB, Cellinker (via LIANA), ConnectomeDB2025, EMBRACE (via LIANA), LIANA consensus, LRdb, OmniPath ligrecextra, Ramilowski 2015, connectomeDB2020, iTALK; plasma membrane ligand; inferred from the human pair; literature supported; PMID 12068310
RTN4 (Reticulon-4): listed by Baccin 2019 (via LIANA), CellTalkDB, ConnectomeDB2025, EMBRACE (via LIANA), LIANA consensus, LRdb, OmniPath ligrecextra, Ramilowski 2015, connectomeDB2020, iTALK; plasma membrane ligand; putative; PMID 32196115, 22133682
ADGRB1 (Adhesion G protein-coupled receptor B1): listed by ConnectomeDB2025, LIANA consensus, connectomeDB2020; plasma membrane ligand; PMID 30477585